Organism: Methylorubrum populi (strain ATCC BAA-705 / NCIMB 13946 / BJ001) (Methylobacterium populi)

Member: Elongation factor P, gene efp (Mpop_3194), UniProt B1ZHM8
  Location: Cytoplasm
  Function: Involved in peptide bond synthesis. Stimulates efficient translation and peptide-bond synthesis on native or reconstituted 70S ribosomes in vitro. Probably functions indirectly by altering the affinity of the ribosome for aminoacyl-tRNA, thus increasing their reactivity as acceptors for peptidyl transferase.
  Evidence for the pathway: by sequence model

Pathway: polypeptide chain elongation (protein biosynthesis) in Methylorubrum populi (strain ATCC BAA-705 / NCIMB 13946 / BJ001) (Methylobacterium populi).
